Pathway figure: Replication cycle of HCoV
Paper: Druggable targets from coronaviruses for designing new antiviral drugs. Leandro Rocha Silva, et al. Bioorg Med Chem. 2020 Nov 15;28(22):115745-115745. PMC7836322, F2
Candidate Homo sapiens genes, from OCR of the figure and alias matching: ACE2, DPP4, PPIA

Caption: Replication cycle of HCoV. The virus enters the host cell by binding protein S to the ACE2 receptor (SARS-CoV and SARS-CoV-2) or the DPP4 receptor (MERS-CoV), leading the viral membrane fusion with the cell membrane host (1). Fusion occurs because of S protein cleavage, allowing entry through the endosomal pathway (2). The viral RNA is released into the cell cytoplasm (3) and the pp1a and pp1ab polyproteins (4) are translated, which will be cleaved by the proteases of the RTC complex (5), synthesizing the (+) and (−) RNAs (6). From (−) gRNA, sgRNAs will be discontinuously transcribed until act as mRNAs (7) and finally being translated into the structural proteins (8) that will be transferred to the ERGIC intermediate complex (9). The N proteins then bind to the (+) gRNA in the cytoplasm and are assembled with structural proteins in the ERGIC complex (10). Vesicles containing virion are transported to the plasma membrane and released via exocytosis (11) in the extracellular space, thus infecting neighboring cells.
